MNXR123487: 3-oxo-behenoyl-[acyl-carrier protein] reductase

Reaction: H(+) (MNXM1) + O-(S-3-oxodocosanoylpantetheine-4'-phosphoryl)-L-serine residue (MNXM6836) + NADPH (MNXM738702) = NADP(+) (MNXM5) + O-[S-(3R-hydroxydocosanoylpantetheine)-4'-phosphoryl]-L-serine residue (MNXM7732)
Mass and charge balanced.
EC numbers: 1.1.1.100 (3-oxoacyl-[acyl-carrier-protein] reductase)

The same reaction in each source database:
- MetaCyc RXN1G-157 (3-oxo-behenoyl-[acyl-carrier protein] reductase): a (3R)-3-hydroxydocosanoyl-[acp] + NADP+ <= a 3-oxodocosanoyl-[acp] + NADPH + H+
- MetaCyc RXN1G-469 (3-oxobehenoyl-[acyl-carrier protein] reductase): a (3R)-3-hydroxydocosanoyl-[acp] + NADP+ <= a 3-oxodocosanoyl-[acp] + NADPH + H+
- ModelSEED rxn26570 (3-oxobehenoyl-[acyl-carrier protein] reductase; 3-oxo-behenoyl-[acyl-carrier protein] reductase; RXN1G-469.c): NADPH + H+ + 3-oxo-behenoyl-ACPs = NADP + R-3-hydroxybehenoyl-ACPs
- ModelSEED rxn38565 (3-oxobehenoyl-[acyl-carrier protein] reductase; 3-oxo-behenoyl-[acyl-carrier protein] reductase; RXN1G-469.d): NADPH + H+ + 3-oxo-behenoyl-ACPs = NADP + R-3-hydroxybehenoyl-ACPs
- ModelSEED rxn38566 (3-oxo-behenoyl-[acyl-carrier protein] reductase; 3-oxobehenoyl-[acyl-carrier protein] reductase; RXN1G-157.m): NADPH + H+ + 3-oxo-behenoyl-ACPs = NADP + R-3-hydroxybehenoyl-ACPs
- ModelSEED rxn38567 (3-oxobehenoyl-[acyl-carrier protein] reductase; 3-oxo-behenoyl-[acyl-carrier protein] reductase; RXN1G-469.n): NADPH + H+ + 3-oxo-behenoyl-ACPs = NADP + R-3-hydroxybehenoyl-ACPs
